RHEA:50464: (4-hydroxyphenyl)alkanoate synthase

Enzyme classification: EC 2.3.1.261, (4-hydroxyphenyl)alkanoate synthase
Equation: 4-hydroxyphenyl-[4-hydroxyphenylalkanoate synthase] + 8 malonyl-CoA + 16 NADPH + 24 H(+) = 17-(4-hydroxyphenyl)heptadecanoyl-[4-hydroxyphenylalkanoate synthase] + 8 CO2 + 16 NADP(+) + 8 CoA + 8 H2O
Left side:
- 4-hydroxyphenyl-[4-hydroxyphenylalkanoate synthase]: GENERIC:13969; reactive part O-[S-(4-hydroxybenzyl)pantetheine-4'-phosphoryl]serine residue (CHEBI:138321)
- 8 x malonyl-CoA [malonyl-CoA(5−)]: CHEBI:57384; formula C24H33N7O19P3S, charge -5; SMILES CC(C)(COP(=O)([O-])OP(=O)([O-])OC[C@H]1O[C@@H](n2cnc3c(N)ncnc32)[C@H](O)[C@@H]1OP(=O)([O-])[O-])[C@@H](O)C(=O)NCCC(=O)NCCSC(=O)CC(=O)[O-]
- 16 x NADPH [NADPH(4−)]: CHEBI:57783; formula C21H26N7O17P3, charge -4; SMILES NC(=O)C1=CN([C@@H]2O[C@H](COP(=O)([O-])OP(=O)([O-])OC[C@H]3O[C@@H](n4cnc5c(N)ncnc54)[C@H](OP(=O)([O-])[O-])[C@@H]3O)[C@@H](O)[C@H]2O)C=CC1
- 24 x H(+) [hydron]: CHEBI:15378; formula H, charge 1; SMILES [H+]
Right side:
- 17-(4-hydroxyphenyl)heptadecanoyl-[4-hydroxyphenylalkanoate synthase]: GENERIC:12685; reactive part O-(S-17-(4-hydroxyphenyl)-heptadecanoylpantetheine-4'-phosphoryl)serine residue (CHEBI:133300)
- 8 x CO2 [carbon dioxide]: CHEBI:16526; formula CO2, charge 0; SMILES O=C=O
- 8 x CoA [coenzyme A(4−)]: CHEBI:57287; formula C21H32N7O16P3S, charge -4; SMILES CC(C)(COP(=O)([O-])OP(=O)([O-])OC[C@H]1O[C@@H](n2cnc3c(N)ncnc32)[C@H](O)[C@@H]1OP(=O)([O-])[O-])[C@@H](O)C(=O)NCCC(=O)NCCS
- 8 x H2O [water]: CHEBI:15377; formula H2O, charge 0; SMILES O
- 16 x NADP(+) [NADP(3−)]: CHEBI:58349; formula C21H25N7O17P3, charge -3; SMILES NC(=O)c1ccc[n+]([C@@H]2O[C@H](COP(=O)([O-])OP(=O)([O-])OC[C@H]3O[C@@H](n4cnc5c(N)ncnc54)[C@H](OP(=O)([O-])[O-])[C@@H]3O)[C@@H](O)[C@H]2O)c1
Reaction SMILES (left to right): *N[C@@H](COP(=O)([O-])OCC(C)(C)[C@@H](O)C(=O)NCCC(=O)NCCSC(=O)C1=CC=C(O)C=C1)C(*)=O.CC(C)(COP(=O)([O-])OP(=O)([O-])OC[C@H]1O[C@@H](N2C=NC3=C2N=CN=C3N)[C@H](O)[C@@H]1OP(=O)([O-])[O-])[C@@H](O)C(=O)NCCC(=O)NCCSC(=O)CC(=O)[O-].CC(C)(COP(=O)([O-])OP(=O)([O-])OC[C@H]1O[C@@H](N2C=NC3=C2N=CN=C3N)[C@H](O)[C@@H]1OP(=O)([O-])[O-])[C@@H](O)C(=O)NCCC(=O)NCCSC(=O)CC(=O)[O-].CC(C)(COP(=O)([O-])OP(=O)([O-])OC[C@H]1O[C@@H](N2C=NC3=C2N=CN=C3N)[C@H](O)[C@@H]1OP(=O)([O-])[O-])[C@@H](O)C(=O)NCCC(=O)NCCSC(=O)CC(=O)[O-].CC(C)(COP(=O)([O-])OP(=O)([O-])OC[C@H]1O[C@@H](N2C=NC3=C2N=CN=C3N)[C@H](O)[C@@H]1OP(=O)([O-])[O-])[C@@H](O)C(=O)NCCC(=O)NCCSC(=O)CC(=O)[O-].CC(C)(COP(=O)([O-])OP(=O)([O-])OC[C@H]1O[C@@H](N2C=NC3=C2N=CN=C3N)[C@H](O)[C@@H]1OP(=O)([O-])[O-])[C@@H](O)C(=O)NCCC(=O)NCCSC(=O)CC(=O)[O-].CC(C)(COP(=O)([O-])OP(=O)([O-])OC[C@H]1O[C@@H](N2C=NC3=C2N=CN=C3N)[C@H](O)[C@@H]1OP(=O)([O-])[O-])[C@@H](O)C(=O)NCCC(=O)NCCSC(=O)CC(=O)[O-].CC(C)(COP(=O)([O-])OP(=O)([O-])OC[C@H]1O[C@@H](N2C=NC3=C2N=CN=C3N)[C@H](O)[C@@H]1OP(=O)([O-])[O-])[C@@H](O)C(=O)NCCC(=O)NCCSC(=O)CC(=O)[O-].CC(C)(COP(=O)([O-])OP(=O)([O-])OC[C@H]1O[C@@H](N2C=NC3=C2N=CN=C3N)[C@H](O)[C@@H]1OP(=O)([O-])[O-])[C@@H](O)C(=O)NCCC(=O)NCCSC(=O)CC(=O)[O-].NC(=O)C1=CN([C@@H]2O[C@H](COP(=O)([O-])OP(=O)([O-])OC[C@H]3O[C@@H](N4C=NC5=C4N=CN=C5N)[C@H](OP(=O)([O-])[O-])[C@@H]3O)[C@@H](O)[C@H]2O)C=CC1.NC(=O)C1=CN([C@@H]2O[C@H](COP(=O)([O-])OP(=O)([O-])OC[C@H]3O[C@@H](N4C=NC5=C4N=CN=C5N)[C@H](OP(=O)([O-])[O-])[C@@H]3O)[C@@H](O)[C@H]2O)C=CC1.NC(=O)C1=CN([C@@H]2O[C@H](COP(=O)([O-])OP(=O)([O-])OC[C@H]3O[C@@H](N4C=NC5=C4N=CN=C5N)[C@H](OP(=O)([O-])[O-])[C@@H]3O)[C@@H](O)[C@H]2O)C=CC1.NC(=O)C1=CN([C@@H]2O[C@H](COP(=O)([O-])OP(=O)([O-])OC[C@H]3O[C@@H](N4C=NC5=C4N=CN=C5N)[C@H](OP(=O)([O-])[O-])[C@@H]3O)[C@@H](O)[C@H]2O)C=CC1.NC(=O)C1=CN([C@@H]2O[C@H](COP(=O)([O-])OP(=O)([O-])OC[C@H]3O[C@@H](N4C=NC5=C4N=CN=C5N)[C@H](OP(=O)([O-])[O-])[C@@H]3O)[C@@H](O)[C@H]2O)C=CC1.NC(=O)C1=CN([C@@H]2O[C@H](COP(=O)([O-])OP(=O)([O-])OC[C@H]3O[C@@H](N4C=NC5=C4N=CN=C5N)[C@H](OP(=O)([O-])[O-])[C@@H]3O)[C@@H](O)[C@H]2O)C=CC1.NC(=O)C1=CN([C@@H]2O[C@H](COP(=O)([O-])OP(=O)([O-])OC[C@H]3O[C@@H](N4C=NC5=C4N=CN=C5N)[C@H](OP(=O)([O-])[O-])[C@@H]3O)[C@@H](O)[C@H]2O)C=CC1.NC(=O)C1=CN([C@@H]2O[C@H](COP(=O)([O-])OP(=O)([O-])OC[C@H]3O[C@@H](N4C=NC5=C4N=CN=C5N)[C@H](OP(=O)([O-])[O-])[C@@H]3O)[C@@H](O)[C@H]2O)C=CC1.NC(=O)C1=CN([C@@H]2O[C@H](COP(=O)([O-])OP(=O)([O-])OC[C@H]3O[C@@H](N4C=NC5=C4N=CN=C5N)[C@H](OP(=O)([O-])[O-])[C@@H]3O)[C@@H](O)[C@H]2O)C=CC1.NC(=O)C1=CN([C@@H]2O[C@H](COP(=O)([O-])OP(=O)([O-])OC[C@H]3O[C@@H](N4C=NC5=C4N=CN=C5N)[C@H](OP(=O)([O-])[O-])[C@@H]3O)[C@@H](O)[C@H]2O)C=CC1.NC(=O)C1=CN([C@@H]2O[C@H](COP(=O)([O-])OP(=O)([O-])OC[C@H]3O[C@@H](N4C=NC5=C4N=CN=C5N)[C@H](OP(=O)([O-])[O-])[C@@H]3O)[C@@H](O)[C@H]2O)C=CC1.NC(=O)C1=CN([C@@H]2O[C@H](COP(=O)([O-])OP(=O)([O-])OC[C@H]3O[C@@H](N4C=NC5=C4N=CN=C5N)[C@H](OP(=O)([O-])[O-])[C@@H]3O)[C@@H](O)[C@H]2O)C=CC1.NC(=O)C1=CN([C@@H]2O[C@H](COP(=O)([O-])OP(=O)([O-])OC[C@H]3O[C@@H](N4C=NC5=C4N=CN=C5N)[C@H](OP(=O)([O-])[O-])[C@@H]3O)[C@@H](O)[C@H]2O)C=CC1.NC(=O)C1=CN([C@@H]2O[C@H](COP(=O)([O-])OP(=O)([O-])OC[C@H]3O[C@@H](N4C=NC5=C4N=CN=C5N)[C@H](OP(=O)([O-])[O-])[C@@H]3O)[C@@H](O)[C@H]2O)C=CC1.NC(=O)C1=CN([C@@H]2O[C@H](COP(=O)([O-])OP(=O)([O-])OC[C@H]3O[C@@H](N4C=NC5=C4N=CN=C5N)[C@H](OP(=O)([O-])[O-])[C@@H]3O)[C@@H](O)[C@H]2O)C=CC1.NC(=O)C1=CN([C@@H]2O[C@H](COP(=O)([O-])OP(=O)([O-])OC[C@H]3O[C@@H](N4C=NC5=C4N=CN=C5N)[C@H](OP(=O)([O-])[O-])[C@@H]3O)[C@@H](O)[C@H]2O)C=CC1.[H+].[H+].[H+].[H+].[H+].[H+].[H+].[H+].[H+].[H+].[H+].[H+].[H+].[H+].[H+].[H+].[H+].[H+].[H+].[H+].[H+].[H+].[H+].[H+]>>*N[C@@H](COP(=O)([O-])OCC(C)(C)[C@@H](O)C(=O)NCCC(=O)NCCSC(=O)CCCCCCCCCCCCCCCCC1=CC=C(O)C=C1)C(*)=O.O=C=O.O=C=O.O=C=O.O=C=O.O=C=O.O=C=O.O=C=O.O=C=O.NC(=O)C1=CC=C[N+]([C@@H]2O[C@H](COP(=O)([O-])OP(=O)([O-])OC[C@H]3O[C@@H](N4C=NC5=C4N=CN=C5N)[C@H](OP(=O)([O-])[O-])[C@@H]3O)[C@@H](O)[C@H]2O)=C1.NC(=O)C1=CC=C[N+]([C@@H]2O[C@H](COP(=O)([O-])OP(=O)([O-])OC[C@H]3O[C@@H](N4C=NC5=C4N=CN=C5N)[C@H](OP(=O)([O-])[O-])[C@@H]3O)[C@@H](O)[C@H]2O)=C1.NC(=O)C1=CC=C[N+]([C@@H]2O[C@H](COP(=O)([O-])OP(=O)([O-])OC[C@H]3O[C@@H](N4C=NC5=C4N=CN=C5N)[C@H](OP(=O)([O-])[O-])[C@@H]3O)[C@@H](O)[C@H]2O)=C1.NC(=O)C1=CC=C[N+]([C@@H]2O[C@H](COP(=O)([O-])OP(=O)([O-])OC[C@H]3O[C@@H](N4C=NC5=C4N=CN=C5N)[C@H](OP(=O)([O-])[O-])[C@@H]3O)[C@@H](O)[C@H]2O)=C1.NC(=O)C1=CC=C[N+]([C@@H]2O[C@H](COP(=O)([O-])OP(=O)([O-])OC[C@H]3O[C@@H](N4C=NC5=C4N=CN=C5N)[C@H](OP(=O)([O-])[O-])[C@@H]3O)[C@@H](O)[C@H]2O)=C1.NC(=O)C1=CC=C[N+]([C@@H]2O[C@H](COP(=O)([O-])OP(=O)([O-])OC[C@H]3O[C@@H](N4C=NC5=C4N=CN=C5N)[C@H](OP(=O)([O-])[O-])[C@@H]3O)[C@@H](O)[C@H]2O)=C1.NC(=O)C1=CC=C[N+]([C@@H]2O[C@H](COP(=O)([O-])OP(=O)([O-])OC[C@H]3O[C@@H](N4C=NC5=C4N=CN=C5N)[C@H](OP(=O)([O-])[O-])[C@@H]3O)[C@@H](O)[C@H]2O)=C1.NC(=O)C1=CC=C[N+]([C@@H]2O[C@H](COP(=O)([O-])OP(=O)([O-])OC[C@H]3O[C@@H](N4C=NC5=C4N=CN=C5N)[C@H](OP(=O)([O-])[O-])[C@@H]3O)[C@@H](O)[C@H]2O)=C1.NC(=O)C1=CC=C[N+]([C@@H]2O[C@H](COP(=O)([O-])OP(=O)([O-])OC[C@H]3O[C@@H](N4C=NC5=C4N=CN=C5N)[C@H](OP(=O)([O-])[O-])[C@@H]3O)[C@@H](O)[C@H]2O)=C1.NC(=O)C1=CC=C[N+]([C@@H]2O[C@H](COP(=O)([O-])OP(=O)([O-])OC[C@H]3O[C@@H](N4C=NC5=C4N=CN=C5N)[C@H](OP(=O)([O-])[O-])[C@@H]3O)[C@@H](O)[C@H]2O)=C1.NC(=O)C1=CC=C[N+]([C@@H]2O[C@H](COP(=O)([O-])OP(=O)([O-])OC[C@H]3O[C@@H](N4C=NC5=C4N=CN=C5N)[C@H](OP(=O)([O-])[O-])[C@@H]3O)[C@@H](O)[C@H]2O)=C1.NC(=O)C1=CC=C[N+]([C@@H]2O[C@H](COP(=O)([O-])OP(=O)([O-])OC[C@H]3O[C@@H](N4C=NC5=C4N=CN=C5N)[C@H](OP(=O)([O-])[O-])[C@@H]3O)[C@@H](O)[C@H]2O)=C1.NC(=O)C1=CC=C[N+]([C@@H]2O[C@H](COP(=O)([O-])OP(=O)([O-])OC[C@H]3O[C@@H](N4C=NC5=C4N=CN=C5N)[C@H](OP(=O)([O-])[O-])[C@@H]3O)[C@@H](O)[C@H]2O)=C1.NC(=O)C1=CC=C[N+]([C@@H]2O[C@H](COP(=O)([O-])OP(=O)([O-])OC[C@H]3O[C@@H](N4C=NC5=C4N=CN=C5N)[C@H](OP(=O)([O-])[O-])[C@@H]3O)[C@@H](O)[C@H]2O)=C1.NC(=O)C1=CC=C[N+]([C@@H]2O[C@H](COP(=O)([O-])OP(=O)([O-])OC[C@H]3O[C@@H](N4C=NC5=C4N=CN=C5N)[C@H](OP(=O)([O-])[O-])[C@@H]3O)[C@@H](O)[C@H]2O)=C1.NC(=O)C1=CC=C[N+]([C@@H]2O[C@H](COP(=O)([O-])OP(=O)([O-])OC[C@H]3O[C@@H](N4C=NC5=C4N=CN=C5N)[C@H](OP(=O)([O-])[O-])[C@@H]3O)[C@@H](O)[C@H]2O)=C1.CC(C)(COP(=O)([O-])OP(=O)([O-])OC[C@H]1O[C@@H](N2C=NC3=C2N=CN=C3N)[C@H](O)[C@@H]1OP(=O)([O-])[O-])[C@@H](O)C(=O)NCCC(=O)NCCS.CC(C)(COP(=O)([O-])OP(=O)([O-])OC[C@H]1O[C@@H](N2C=NC3=C2N=CN=C3N)[C@H](O)[C@@H]1OP(=O)([O-])[O-])[C@@H](O)C(=O)NCCC(=O)NCCS.CC(C)(COP(=O)([O-])OP(=O)([O-])OC[C@H]1O[C@@H](N2C=NC3=C2N=CN=C3N)[C@H](O)[C@@H]1OP(=O)([O-])[O-])[C@@H](O)C(=O)NCCC(=O)NCCS.CC(C)(COP(=O)([O-])OP(=O)([O-])OC[C@H]1O[C@@H](N2C=NC3=C2N=CN=C3N)[C@H](O)[C@@H]1OP(=O)([O-])[O-])[C@@H](O)C(=O)NCCC(=O)NCCS.CC(C)(COP(=O)([O-])OP(=O)([O-])OC[C@H]1O[C@@H](N2C=NC3=C2N=CN=C3N)[C@H](O)[C@@H]1OP(=O)([O-])[O-])[C@@H](O)C(=O)NCCC(=O)NCCS.CC(C)(COP(=O)([O-])OP(=O)([O-])OC[C@H]1O[C@@H](N2C=NC3=C2N=CN=C3N)[C@H](O)[C@@H]1OP(=O)([O-])[O-])[C@@H](O)C(=O)NCCC(=O)NCCS.CC(C)(COP(=O)([O-])OP(=O)([O-])OC[C@H]1O[C@@H](N2C=NC3=C2N=CN=C3N)[C@H](O)[C@@H]1OP(=O)([O-])[O-])[C@@H](O)C(=O)NCCC(=O)NCCS.CC(C)(COP(=O)([O-])OP(=O)([O-])OC[C@H]1O[C@@H](N2C=NC3=C2N=CN=C3N)[C@H](O)[C@@H]1OP(=O)([O-])[O-])[C@@H](O)C(=O)NCCC(=O)NCCS.[H]O[H].[H]O[H].[H]O[H].[H]O[H].[H]O[H].[H]O[H].[H]O[H].[H]O[H]
Status: approved, chemically balanced.
Cross-references: MetaCyc RXN-17211; KEGG R11615

Literature: PMID:12138124, PMID:11278910, PMID:20553505
